Regulator: IPL1
Species: Saccharomyces cerevisiae S288C
Database: Saccharomyces Genome Database
Regulator gene: YPL209C, aurora kinase

Repressed targets (1):
- NDC80 (YIL144W), kinetochore-associated Ndc80 complex subunit NDC80: Western blot, meiotic prophase I
